Organism: Synechococcus sp. (strain ATCC 27144 / PCC 6301 / SAUG 1402/1) (Anacystis nidulans)

Sub-pathway: D-glyceraldehyde 3-phosphate and glycerone phosphate from D-glucose
Step 2 of 4: Glucose-6-phosphate isomerase, gene pgi (syc2066_c), UniProt Q5N0B4, EC 5.3.1.9
  alpha-D-glucose 6-phosphate = beta-D-fructose 6-phosphate [RHEA:11816]
  Location: Cytoplasm
  Evidence for the pathway: by sequence model

Sub-pathway: pyruvate from D-glyceraldehyde 3-phosphate
Step 2 of 5: Phosphoglycerate kinase, gene pgk (syc0433_c), UniProt Q5N4Z6, EC 2.7.2.3
  (2R)-3-phosphoglycerate + ATP = (2R)-3-phospho-glyceroyl phosphate + ADP [RHEA:14801]
  Location: Cytoplasm
  Evidence for the pathway: by sequence model
Step 3 of 5: 2,3-bisphosphoglycerate-independent phosphoglycerate mutase, gene gpmI (syc1049_d), UniProt Q5N381, EC 5.4.2.12
  (2R)-2-phosphoglycerate = (2R)-3-phosphoglycerate [RHEA:15901]
  Cofactors: Mn(2+)
  Function: Catalyzes the interconversion of 2-phosphoglycerate and 3-phosphoglycerate.
  Evidence for the pathway: by sequence model
Step 4 of 5: Enolase, gene eno (syc0886_c), UniProt Q5N3P4, EC 4.2.1.11
  (2R)-2-phosphoglycerate = phosphoenolpyruvate + H2O [RHEA:10164]
  Cofactors: Mg(2+)
  Location: Cytoplasm. Secreted. Cell surface
  Evidence for the pathway: by sequence model

Pathway: glycolysis (carbohydrate degradation) in Synechococcus sp. (strain ATCC 27144 / PCC 6301 / SAUG 1402/1) (Anacystis nidulans).
